beclomethasone 17-monopropionate
organism not stated, Comparative Toxicogenomics Database, MeSH C065857

Interactions in context:
- beclomethasone 17-monopropionate binds to and results in increased activity of NR3C1 protein (PMID 23512537)
